(2S,3S)-3-methylphenylalanine:2-oxoglutarate aminotransferase
KEGG reaction R10845

[Equation]
(2S,3S)-3-Methylphenylalanine + 2-Oxoglutarate <=> (3S)-2-Oxo-3-phenylbutanoate + L-Glutamate

[Compounds]
- L-Glutamate (C00025, C5H9NO4)
- 2-Oxoglutarate (C00026, C5H6O5)
- (3S)-2-Oxo-3-phenylbutanoate (C20646, C10H10O3)
- (2S,3S)-3-Methylphenylalanine (C20895, C10H13NO2)

[Substrate-product pairs]
- L-Glutamate / 2-Oxoglutarate (RC00006)
- (3S)-2-Oxo-3-phenylbutanoate / (2S,3S)-3-Methylphenylalanine (RC00036)

[Enzymes]
- beta-methylphenylalanine transaminase (EC 2.6.1.107)
- aromatic-amino-acid transaminase (EC 2.6.1.57)

[Orthologs]
- aromatic-amino-acid transaminase (tyrB, K00832): E. coli tyrB
